# c-LINC complex, MPS2-MPS3 variant
Organism: Saccharomyces cerevisiae S288C
Complex Portal accession: CPX-26744
Also called: Meiotic LINC-like complex; MMC1-NEP98 complex; Centrosome-associated LINC complex; c-LINC complex; Linker of Nucleoskeleton and Cytoskeleton complex
Assembly: Heterohexamer

Forms immediately below the outer nuclear membrane and traverses the nuclear envelope to mechanically couple cytoskeletal and nuclear components across the nuclear envelope, allowing the transmission of force. Believed to form at the onset of meiosis, the linker of nucleoskeleton and cytoskeleton (LINC) complex forms bridges across the perinuclear space through interactions between the KASH-like, outer nuclear membrane protein MPS2 and the SUN domain-containing protein MPS3 at the inner nuclear membrane. Involved in a variety of roles, including nuclear positioning, spindle pole body duplication, karyogamy, mechanotransduction and chromosome movement.

Properties: The C-terminus of MPS2 binds to the MPS3 SUN domain to form a membrane-associated structure known as the half-bridge.

Gene Ontology: meiotic nuclear membrane microtubule tethering complex (GO:0034993); nuclear lumen (GO:0031981); cytoskeleton-nuclear membrane anchor activity (GO:0140444); meiotic telomere clustering (GO:0045141)

Components:
MPS3 (Spindle pole body assembly component MPS3, UniProt P47069), 3 copies
MPS2 (Monopolar spindle protein 2, UniProt P53159), 3 copies

Evidence: physical interaction evidence used in manual assertion (ECO:0000353); intact:EBI-2212905
References: PMID 34779871, PMID 32967926, PMID 22632968